One subsystem of Human-GEM, a genome-scale metabolic model of Homo sapiens: 90 reactions and 62 genes.

1. Cholesterol-sulfate sulfohydrolase, EC 3.1.6.2
   cholesterol-sulfate + H2O → cholesterol + H+ + sulfate  (cytosol)
   Genes: STS
   Evidence: PMID 1606923, 10049998

2. StAR related lipid transfer domain containing (cholesterol)
   cholesterol + STAR → cholesterol-STAR  (cytosol)
   Genes: STARD7 or STARD8 or STARD13 or STAR or STARD9 or STARD4 or STARD5 or STARD6 or STARD10
   Evidence: PMID 15897605

3. Cholesterol:oxygen oxidoreductase (side-chain-cleaving), EC 1.14.15.6
   cholesterol + 2 H+ + O2 + 2 reduced adrenal ferredoxin → 20-hydroxycholesterol + H2O + 2 oxidized adrenal ferredoxin  (cytosol)
   Genes: CYP11A1

4. cytochrome P450 (20-hydroxycholesterol), EC 1.14.14.19
   20-hydroxycholesterol + H+ + NADPH + O2 → 17alpha,20alpha-dihydroxycholesterol + H2O + NADP+  (cytosol)
   Genes: CYP17A1

5. 17alpha,20alpha-Dihydroxycholesterol:oxygen oxidoreductase (side-chain-cleaving), EC 1.14.15.6
   17alpha,20alpha-dihydroxycholesterol + 4 H+ + 2 O2 + 4 reduced adrenal ferredoxin → 17alpha-hydroxypregnenolone + 3 H2O + isocaproic-aldehyde + 4 oxidized adrenal ferredoxin  (cytosol)
   Genes: CYP11A1

6. steroid 21-monooxygenase (17alpha-hydroxypregnenolone), EC 1.14.14.16
   17alpha-hydroxypregnenolone + H+ + NADPH + O2 → 17alpha,21-dihydroxypregnenolone + H2O + NADP+  (cytosol)
   Genes: CYP21A2

7. 11-Deoxycortisol delta5-delat4-isomerase, EC 1.1.1.145, 5.3.3.1
   17alpha,21-dihydroxypregnenolone + NAD+ → 11-deoxycortisol + H+ + NADH  (cytosol)
   Genes: HSD3B1 or HSD3B2

8. 17alpha,21-dihydroxypregnenolone:oxygen oxidoreductase (11-hydroxylating), EC 1.14.15.4
   17alpha,21-dihydroxypregnenolone + 2 H+ + O2 + 2 reduced ferredoxin → 11beta,17alpha,21-trihydroxypregnenolone + H2O + 2 oxidized ferredoxin  (cytosol)
   Genes: CYP11B1 or CYP11B2

9. Cortisol delta5-delat4-isomerase, EC 1.1.1.145, 5.3.3.1
   11beta,17alpha,21-trihydroxypregnenolone + NAD+ → cortisol + H+ + NADH  (cytosol)
   Genes: HSD3B1 or HSD3B2

10. 17alpha-Hydroxypregnenolone:NAD+ 3-oxidoreductase, EC 5.3.3.1
   17alpha-hydroxypregnenolone + NAD+ → 17alpha-hydroxyprogesterone + H+ + NADH  (cytosol)
   Genes: HSD3B1 or HSD3B2

11. steroid,reduced-adrenal-ferredoxin:oxygen oxidoreductase (11-hydroxylating), EC 1.14.15.4
   17alpha-hydroxyprogesterone + H+ + NADPH + O2 → 21-deoxycortisol + H2O + NADP+  (cytosol)
   Genes: CYP11B1 or CYP11B2

12. steroid 21-monooxygenase (21-deoxycortisol), EC 1.14.14.16
   21-deoxycortisol + H+ + NADPH + O2 → cortisol + H2O + NADP+  (cytosol)
   Genes: CYP21A2

13. aldose reductase (isocaproic-aldehyde), EC 1.1.1.21
   H+ + isocaproic-aldehyde + NADPH → 4-methylpentan-1-ol + NADP+  (cytosol)
   Genes: AKR1B1 or AKR1B10
   Evidence: PMID 8645003

14. 20alpha-Hydroxycholesterol:oxygen oxidoreductase (side-chain-cleaving), EC 1.14.15.6
   20-hydroxycholesterol + 2 H+ + O2 + 2 reduced adrenal ferredoxin → 20alpha,22beta dihydroxycholesterol + H2O + 2 oxidized adrenal ferredoxin  (cytosol)
   Genes: CYP11A1

15. cholesterol-STAR to cholesterol conversion
   cholesterol-STAR → cholesterol + STAR  (mitochondria)
   Evidence: PMID 16973755

16. cytochrome P450 (cholesterol to 22beta-hydroxycholesterol), EC 1.14.13.-
   cholesterol + H+ + NADPH + O2 → 22beta-hydroxycholesterol + H2O + NADP+  (mitochondria)
   Genes: CYP11A1 or CYP1B1
   Evidence: PMID 9578606, 3024157, 39395524

17. 22beta-Hydroxycholesterol:oxygen oxidoreductase (side-chain-cleaving), EC 1.14.15.16
   22beta-hydroxycholesterol + H+ + NADPH + O2 → 20alpha,22beta dihydroxycholesterol + H2O + NADP+  (mitochondria)
   Genes: CYP11A1
   Evidence: PMID 3024157, 9578606

18. cholesterol monooxygenase (side-chain-cleaving) (20alpha,22beta-dihydroxycholesterol), EC 1.14.15.16
   20alpha,22beta dihydroxycholesterol + H+ + NADPH + O2 → 2 H2O + isocaproic-aldehyde + NADP+ + pregnenolone  (mitochondria)
   Genes: CYP11A1
   Evidence: PMID 9578606, 3024157

19. cytochrome P450 (cholesterol to isocaproic-aldehyde), EC 1.14.15.6
   cholesterol + H+ + NADPH + 2 O2 → 2 H2O + isocaproic-aldehyde + NADP+ + pregnenolone  (mitochondria)
   Genes: CYP11A1

20. Formation of 21-hydroxypregnenolone, EC 1.14.14.16
   H+ + NADPH + O2 + pregnenolone → 21-hydroxypregnenolone + H2O + NADP+  (cytosol)
   Genes: CYP21A2

21. Formation of 11-deoxycorticosterone, EC 1.1.1.145, 5.3.3.1
   21-hydroxypregnenolone + NAD+ → 11-deoxycorticosterone + H+ + NADH  (cytosol)
   Genes: HSD3B1 or HSD3B2

22. cytochrome P450 (reduced ferredoxin), EC 1.14.15.4
   11-deoxycorticosterone + 2 H+ + O2 + 2 reduced ferredoxin → corticosterone + H2O + 2 oxidized ferredoxin  (cytosol)
   Genes: CYP11B1 or CYP11B2

23. pregnenolone,NADPH:oxygen oxidoreductase (7alpha-hydroxylating), EC 1.14.14.29
   H+ + NADPH + O2 + pregnenolone → 7alpha-hydroxypregnenolone + H2O + NADP+  (cytosol)
   Genes: CYP7B1

24. steroid 11beta-monooxygenase (11-deoxycorticosterone), EC 1.14.15.4
   11-deoxycorticosterone + H+ + NADPH + O2 → corticosterone + H2O + NADP+  (mitochondria)
   Genes: CYP11B1 or CYP11B2
   Evidence: PMID 2592361, 1741400

25. cytochrome P450 (corticosterone), EC 1.14.15.5
   corticosterone + H+ + NADPH + O2 → 18-hydroxycorticosterone + H2O + NADP+  (mitochondria)
   Genes: CYP11B2
   Evidence: PMID 2592361, 2256920

26. cytochrome P450 (18-hydroxycorticosterone), EC 1.14.15.5
   18-hydroxycorticosterone + H+ + NADPH + O2 → aldosterone + 2 H2O + NADP+  (mitochondria)
   Genes: CYP11B2
   Evidence: PMID 2592361, 2256920

27. UDPglucuronate beta-D-glucuronosyltransferase(acceptor-unspecific), EC 2.4.1.17
   bilirubin + 2 UDP-glucuronate → bilirubin-bisglucuronoside + 2 UDP  (endoplasmic reticulum)
   Genes: UGT2B10 or UGT2A3 or UGT2B28 or UGT3A1 or UGT2B4 or UGT1A6 or UGT3A2 or UGT2B7 or UGT2A1 or UGT2B15 or UGT2B17 or UGT2B11 or UGT1A5 or UGT1A9 or UGT1A1 or UGT1A8 or UGT1A10 or UGT1A3 or UGT1A7 or UGT1A4
   Evidence: PMID 10575553, 12920162, 16399341

28. thyroid peroxidase (3,5-diiodo-L-tyrosine), EC 1.11.1.8
   2 3,5-diiodo-L-tyrosine + H2O2 → dehydroalanine + 2 H2O + thyroxine  (cytosol)
   Genes: TPO

29. thyroid peroxidase (3-iodo-L-tyrosine to triiodothyronine), EC 1.11.1.8
   3,5-diiodo-L-tyrosine + 3-iodo-L-tyrosine + H2O2 → dehydroalanine + 2 H2O + triiodothyronine  (cytosol)
   Genes: TPO

30. Pregnenolone:NAD+ 3-oxidoreductase, EC 5.3.3.1
   NAD+ + pregnenolone → H+ + NADH + progesterone  (cytosol)
   Genes: HSD3B1 or HSD3B2

31. progesterone,reduced ferredoxin:oxygen oxidoreductase (11-hydroxylating), EC 1.14.15.4
   H+ + NADPH + O2 + progesterone → 11beta-hydroxyprogesterone + H2O + NADP+  (cytosol)
   Genes: CYP11B1 or CYP11B2

32. steroid 17alpha-monooxygenase (11beta-hydroxyprogesterone), EC 1.14.14.19
   11beta-hydroxyprogesterone + H+ + NADPH + O2 → 21-deoxycortisol + H2O + NADP+  (cytosol)
   Genes: CYP17A1

33. steroid 21-monooxygenase (11beta-hydroxyprogesterone), EC 1.14.14.16
   11beta-hydroxyprogesterone + H+ + NADPH + O2 → corticosterone + H2O + NADP+  (cytosol)
   Genes: CYP21A2

34. 5alpha-pregnane-3,20-dione:NADP+ delta4-oxidoreductase, EC 1.3.1.22
   5alpha-pregnane-3,20-dione + NADP+ ⇌ H+ + NADPH + progesterone  (cytosol)
   Genes: SRD5A3 or SRD5A1 or SRD5A2

35. cytochrome P450 (progesterone to 11-deoxycorticosterone), EC 1.14.14.16
   H+ + NADPH + O2 + progesterone → 11-deoxycorticosterone + H2O + NADP+  (cytosol)
   Genes: CYP21A2
   Evidence: PMID 3487786, 3038528

36. 20alpha-Hydroxy-4-pregnen-3-one:NADP+ 20-oxidoreductase, EC 1.1.1.149
   H+ + NADPH + progesterone → 20alpha-hydroxy-4-pregnen-3-one + NADP+  (cytosol)
   Genes: AKR1C1

37. 20alpha-Hydroxy-4-pregnen-3-one:NAD+ 20-oxidoreductase, EC 1.1.1.149
   20alpha-hydroxy-4-pregnen-3-one + NAD+ → H+ + NADH + progesterone  (cytosol)
   Genes: AKR1C1
   Evidence: PMID 11013348, 6935192, 10557352, 8172618

38. cytochrome P450 (11-deoxycorticosterone), EC 1.14.15.5
   11-deoxycorticosterone + H+ + NADPH + 2 O2 → aldosterone + 2 H2O + NADP+  (mitochondria)
   Genes: CYP11B2

39. Cortisol:NADP+ 11-oxidoreductase, EC 1.1.1.146
   cortisone + H+ + NADPH ⇌ cortisol + NADP+  (endoplasmic reticulum)
   Genes: HSD11B1

40. Cortisol:NAD+ 11-oxidoreductase, EC 1.1.1.-
   cortisone + H+ + NADH ⇌ cortisol + NAD+  (endoplasmic reticulum)
   Genes: HSD11B2

41. cytochrome P450 (cortisol), EC 2.3.1.65
   cortisol + H+ + NADPH → 11beta-hydroxyandrost-4-ene-3,17-dione + acetaldehyde + H2O + NADP+  (endoplasmic reticulum)
   Genes: CYP17A1
   Evidence: PMID 10049998

42. Estrone 3-sulfate sulfohydrolase, EC 3.1.6.2
   estrone 3-sulfate + H2O → estrone + H+ + sulfate  (endoplasmic reticulum)
   Genes: STS

43. UDPglucuronate beta-D-glucuronosyltransferase(acceptor-unspecific), EC 2.4.1.17
   estrone + UDP-glucuronate → estrone-glucuronide + UDP  (endoplasmic reticulum)
   Genes: UGT1A1 or UGT1A8 or UGT1A10

44. Estradiol-17beta:NAD+ 17-oxidoreductase, EC 1.1.1.62, 1.1.1.64
   estrone + H+ + NADH → estradiol-17beta + NAD+  (endoplasmic reticulum)
   Genes: HSD17B6 or HSD17B2 or HSD17B1 or HSD17B7 or HSD17B12 or HSD17B11 or HSD17B8

45. UDPglucuronate beta-D-glucuronosyltransferase(acceptor-unspecific), EC 2.4.1.17
   estradiol-17beta + UDP-glucuronate → estradiol-17beta 3-glucuronide + UDP  (endoplasmic reticulum)
   Genes: UGT2B10 or UGT2A3 or UGT2B28 or UGT3A1 or UGT2B4 or UGT1A6 or UGT3A2 or UGT2B7 or UGT2A1 or UGT2B15 or UGT2B17 or UGT2B11 or UGT1A5 or UGT1A9 or UGT1A1 or UGT1A8 or UGT1A10 or UGT1A3 or UGT1A7 or UGT1A4

46. 17-beta-estradiol 17-dehydrogenase, EC 1.1.1.62
   estrone + H+ + NADPH ⇌ estradiol-17beta + NADP+  (endoplasmic reticulum)
   Genes: HSD17B6 or HSD17B2 or HSD17B1 or HSD17B7 or HSD17B12 or HSD17B11 or HSD17B8
   Evidence: PMID 19027824

47. ESTRr
   estradiol-17beta + H+ + NADPH + O2 → estriol + H2O + NADP+  (endoplasmic reticulum)

48. UDPglucuronate beta-D-glucuronosyltransferase(acceptor-unspecific), EC 2.4.1.17
   estriol + UDP-glucuronate → 16-glucuronide-estriol + UDP  (endoplasmic reticulum)
   Genes: UGT2B28 or UGT2B4 or UGT1A1 or UGT1A8 or UGT1A10

49. Steryl-Sulfatase, EC 3.1.6.2
   17alpha-hydroxypregnenolone sulfate + H2O ⇌ 17alpha-hydroxypregnenolone + H+ + sulfate  (endoplasmic reticulum)
   Genes: STS
   Evidence: PMID 10049998, 1606923

50. cytochrome P450 (17alpha-hydroxypregnenolone to acetaldehyde), EC 1.14.14.19
   17alpha-hydroxypregnenolone + H+ + NADPH + 0.5 O2 → acetaldehyde + dehydroepiandrosterone + H2O + NADP+  (endoplasmic reticulum)
   Genes: CYP17A1

51. 3beta-Hydroxyandrost-5-en-17-one:NAD+ 3-oxidoreductase/delta5-delta-4 isomerase, EC 5.3.3.1
   dehydroepiandrosterone + NAD+ → 4-androstene-3,17-dione + H+ + NADH  (endoplasmic reticulum)
   Genes: HSD3B1 or HSD3B2

52. cytochrome P450 (4-androstene-3,17-dione), EC 1.14.14.14
   4-androstene-3,17-dione + 2 H+ + 3 NADPH + 3 O2 → estrone + formate + 4 H2O + 3 NADP+  (endoplasmic reticulum)
   Genes: CYP19A1
   Evidence: PMID 34095690

53. testosterone:NAD+ 17-oxidoreductase, EC 1.1.1.239
   4-androstene-3,17-dione + H+ + NADH → NAD+ + testosterone  (endoplasmic reticulum)
   Genes: HSD17B6 or HSD17B2 or HSD17B8

54. cytochrome P450 (testosterone to estradiol-17beta), EC 1.14.14.14
   2 H+ + 3 NADPH + 3 O2 + testosterone → estradiol-17beta + formate + 4 H2O + 3 NADP+  (endoplasmic reticulum)
   Genes: CYP19A1
   Evidence: PMID 34095690

55. cytochrome P450 (testosterone to 19-hydroxytestosterone, NADPH), EC 1.14.14.14
   H+ + NADPH + O2 + testosterone → 19-hydroxytestosterone + H2O + NADP+  (endoplasmic reticulum)
   Genes: CYP19A1
   Evidence: PMID 34095690

56. cytochrome P450 (testosterone to 6beta-hydroxytestosterone), EC 1.14.14.1
   H+ + NADPH + O2 + testosterone → 6beta-hydroxytestosterone + H2O + NADP+  (endoplasmic reticulum)
   Genes: CYP3A7

57. 17beta-hydroxysteroid UDP-glucuronosyltransferase, EC 2.4.1.17
   testosterone + UDP-glucuronate → testosterone glucuronide + UDP  (endoplasmic reticulum)
   Genes: UGT2B28 or UGT2B7 or UGT2B17 or UGT1A1 or UGT1A8 or UGT1A10

58. 17alpha-Hydroxypregnenolone:NAD+ 3-oxidoreductase, EC 5.3.3.1
   17alpha-hydroxypregnenolone + NAD+ → 17alpha-hydroxyprogesterone + H+ + NADH  (endoplasmic reticulum)
   Genes: HSD3B1 or HSD3B2

59. cytochrome P450 (17alpha-hydroxyprogesterone to 11-deoxycortisol), EC 1.14.14.16
   17alpha-hydroxyprogesterone + H+ + NADPH + O2 → 11-deoxycortisol + H2O + NADP+  (endoplasmic reticulum)
   Genes: CYP21A2

60. cytochrome P450 (17alpha-hydroxyprogesterone to 4-androstene-3,17-dione, H+), EC 1.14.14.19
   17alpha-hydroxyprogesterone + H+ + NADPH + 0.5 O2 → 4-androstene-3,17-dione + acetaldehyde + H2O + NADP+  (endoplasmic reticulum)
   Genes: CYP17A1

61. Pregnenolone-sulfate sulfohydrolase, EC 3.1.6.2
   H2O + pregnenolone sulfate → H+ + pregnenolone + sulfate  (endoplasmic reticulum)
   Genes: STS

62. Pregnenolone:NAD+ 3-oxidoreductase, EC 5.3.3.1
   NAD+ + pregnenolone → H+ + NADH + progesterone  (endoplasmic reticulum)
   Genes: HSD3B1 or HSD3B2

63. cytochrome P450 (progesterone to 11-deoxycorticosterone), EC 1.14.14.16
   H+ + NADPH + O2 + progesterone → 11-deoxycorticosterone + H2O + NADP+  (endoplasmic reticulum)
   Genes: CYP21A2

64. cytochrome P450 (progesterone to 17alpha-hydroxyprogesterone), EC 1.14.14.19
   H+ + NADPH + O2 + progesterone → 17alpha-hydroxyprogesterone + H2O + NADP+  (endoplasmic reticulum)
   Genes: CYP17A1

65. Cholesterol-sulfate sulfohydrolase, EC 3.1.6.2
   cholesterol-sulfate + H2O → cholesterol + H+ + sulfate  (endoplasmic reticulum)
   Genes: STS

66. 3beta-Hydroxyandrost-5-en-17-one 3-sulfate sulfohydrolase, EC 3.1.6.2
   dehydroepiandrosterone sulfate + H2O → dehydroepiandrosterone + H+ + sulfate  (endoplasmic reticulum)
   Genes: STS

67. UDPglucuronate beta-D-glucuronosyltransferase(acceptor-unspecific), EC 2.4.1.17
   androsterone + UDP-glucuronate → androsterone-glucuronide + UDP  (endoplasmic reticulum)
   Genes: UGT2B28 or UGT2B7 or UGT2B17 or UGT1A1 or UGT1A8 or UGT1A10

68. hydroxysteroid 17-beta dehydrogenase (androsterone), EC 1.1.1.270
   androsterone + H+ + NADPH + 1.5 O2 → 16alpha-hydroxydehydroepiandrosterone + 2 H2O + NADP+  (endoplasmic reticulum)
   Genes: HSD17B7

69. steroid Delta-isomerase (16alpha-hydroxydehydroepiandrosterone, NADH), EC 5.3.3.1
   16alpha-hydroxydehydroepiandrosterone + H+ + NADH → 5alpha-androstane-3,17-dione + H2O + NAD+  (endoplasmic reticulum)
   Genes: HSD3B1 or HSD3B2

70. steroid Delta-isomerase (16alpha-hydroxydehydroepiandrosterone, NADPH), EC 5.3.3.1
   16alpha-hydroxydehydroepiandrosterone + H+ + NADPH → 5alpha-androstane-3,17-dione + H2O + NADP+  (endoplasmic reticulum)
   Genes: HSD3B1 or HSD3B2

71. sulfotransferase (5-alpha-dihydrotestosterone), EC 2.8.2.14
   5-alpha-dihydrotestosterone + PAPS → 5alpha-dihydrotestosterone-sulfate + H+ + PAP  (cytosol)
   Genes: SULT2A1

72. sulfotransferase (testosterone), EC 2.8.2.14
   PAPS + testosterone → H+ + PAP + testosterone sulfate  (cytosol)
   Genes: SULT2A1

73. UDPglucuronate beta-D-glucuronosyltransferase(acceptor-unspecific), EC 2.4.1.17
   etiocholanolone + UDP-glucuronate → etiocholan-3alpha-ol-17-one 3-glucuronide + UDP  (endoplasmic reticulum)
   Genes: UGT1A1 or UGT1A8 or UGT1A10

74. glucuronosyltransferase (5-alpha-dihydrotestosterone), EC 2.4.1.17
   5-alpha-dihydrotestosterone + UDP-glucuronate → 5alpha-dihydrotestosterone-glucuronide + UDP  (endoplasmic reticulum)
   Genes: UGT2B28 or UGT2B4 or UGT1A1 or UGT1A8 or UGT1A10

75. UDP-Glucuronosyltransferase 1-10 Precursor, Microsomal, EC 2.4.1.17
   bilirubin + UDP-glucuronate ⇌ bilirubin-monoglucuronoside + UDP  (endoplasmic reticulum)
   Genes: UGT1A8
   Evidence: PMID 7945246

76. cytochrome P450 (17alpha-hydroxyprogesterone to 4-androstene-3,17-dione), EC 1.14.14.32
   17alpha-hydroxyprogesterone + NADPH + O2 → 4-androstene-3,17-dione + acetate + H2O + NADP+  (mitochondria)
   Genes: CYP17A1
   Evidence: PMID 10049998, 7578007

77. Steryl-Sulfatase, EC 3.1.6.2
   17alpha-hydroxypregnenolone sulfate + H2O ⇌ 17alpha-hydroxypregnenolone + H+ + sulfate  (Golgi apparatus)
   Genes: STS
   Evidence: PMID 10049998, 1606923

78. Steryl-Sulfatase, EC 3.1.6.2
   cholesterol-sulfate + H2O ⇌ cholesterol + H+ + sulfate  (Golgi apparatus)
   Genes: STS
   Evidence: PMID 10049998, 1606923

79. Steryl-Sulfatase, EC 3.1.6.2
   H2O + pregnenolone sulfate ⇌ H+ + pregnenolone + sulfate  (Golgi apparatus)
   Genes: STS
   Evidence: PMID 10049998, 1606923

80. Steryl-Sulfatase, EC 3.1.6.2
   17alpha-hydroxypregnenolone sulfate + H2O ⇌ 17alpha-hydroxypregnenolone + H+ + sulfate  (lysosome)
   Genes: STS
   Evidence: PMID 10049998, 1606923

81. Steryl-Sulfatase, EC 3.1.6.2
   cholesterol-sulfate + H2O ⇌ cholesterol + H+ + sulfate  (lysosome)
   Genes: STS
   Evidence: PMID 10049998, 1606923

82. Steryl-Sulfatase, EC 3.1.6.2
   H2O + pregnenolone sulfate ⇌ H+ + pregnenolone + sulfate  (lysosome)
   Genes: STS
   Evidence: PMID 10049998, 1606923

83. cytochrome P450 (17alpha-hydroxypregnenolone to acetate), EC 1.14.14.32
   17alpha-hydroxypregnenolone + NADPH + O2 → acetate + dehydroepiandrosterone + H2O + NADP+  (mitochondria)
   Genes: CYP17A1
   Evidence: PMID 10049998, 7578007

84. Hydroxylation of Androst-4-Ene-3, 17-Dione, EC 1.14.14.1
   4-androstene-3,17-dione + H+ + NADPH + O2 → H2O + NADP+ + 19-Hydroxyandrost-4-Ene-3,17-Dione  (cytosol)
   Genes: CYP2D6
   Evidence: PMID 21962087

85. ESTR2r, EC 6.2.1.2
   16alpha-hydroxyestrone + H+ + NADH → estriol + NAD+  (endoplasmic reticulum)

86. 5alpha-pregnan-20alpha-ol-3-one:NADP+ 20-oxidoreductase, EC 1.1.1.-
   NADP+ + 5alpha-Pregnan-20alpha-ol-3-one → 5alpha-pregnane-3,20-dione + H+ + NADPH  (cytosol)
   Genes: AKR1C3
   Evidence: PMID 6935192

87. 3alpha-hydroxy-5alpha-pregnan-20-one:NADP+ 3-oxidoreductase (A-specific), EC 1.1.1.213
   allopregnanolone + NADP+ ⇌ 5alpha-pregnane-3,20-dione + H+ + NADPH  (cytosol)
   Genes: AKR1C2 or AKR1C1 or AKR1C3 or AKR1C4

88. aldo-keto reductase (5alpha-pregnane-3,20-dione), EC 1.1.1.50
   5alpha-pregnane-3,20-dione + H+ + NADH ⇌ allopregnanolone + NAD+  (cytosol)
   Genes: AKR1C4
   Evidence: PMID 12416991

89. cytochrome P450 (allopregnanolone), EC 1.14.14.16
   allopregnanolone + H+ + NADH + O2 → 21-hydroxyallopregnanolone + H2O + NAD+  (cytosol)
   Genes: CYP21A2
   Evidence: PMID 12376740

90. 17alpha,20alpha-Dihydroxypregn-4-en-3-one:NADP+ 20-oxidoreductase, EC 1.1.1.-
   NADP+ + 17alpha,20alpha-Dihydroxypregn-4-en-3-one → 17alpha-hydroxyprogesterone + H+ + NADPH  (cytosol)
   Genes: AKR1C3
   Evidence: PMID 6935192

Subsystem: Steroid metabolism